Reaction class: C1y-C5x:N1a+*-*+O5x:C1y+C2y-C1y+C2y
KEGG reaction class RC02463 (atom-type changes at the reaction centre, the different atoms and the matched atoms)

Substrate-product pairs
* 4-Keto-anhydrotetracycline / 4-Amino-anhydrotetracycline
* 4-Ketoanhydrochlortetracycline / 4-Aminoanhydrochlortetracycline

Reactions
* 4-Keto-anhydrotetracycline <=> 4-Amino-anhydrotetracycline (R09197)
* 4-Ketoanhydrochlortetracycline <=> 4-Aminoanhydrochlortetracycline (R09199)

Pathways
* Tetracycline biosynthesis (rn00253)
* Biosynthesis of type II polyketide products (rn01057)
* Metabolic pathways (rn01100)
* Biosynthesis of antibiotics (rn01130)

Orthologs
* aminotransferase (K14254)
